enabled by IGF2R Hsap PMID:33966596
GO-CAM causal activity model. Organism: Homo sapiens.
Gene products: CREG1, HEXA, IGF2R

Activities:
1. insulin-like growth factor receptor binding, enabled by CREG1 [PMID 33966596]
   input: IGF2R [PMID 33966596]
2. activity of CREG1 [PMID 33966596]
   is causally upstream of or within lysosomal lumen acidification [PMID 33966596]
3. activity of CREG1 [PMID 33966596]
   is causally upstream of or within lysosome organization [PMID 33966596]
4. activity of CREG1 [PMID 33966596]
   is causally upstream of or within autophagy [PMID 33966596]
5. activity of CREG1 [PMID 33966596]
   is causally upstream of or within endocytosis [PMID 33966596]
6. protein binding, enabled by IGF2R [PMID 33966596]
Other statements:
- CREG1 (located in endosome) [PMID 33966596]
- CREG1 (located in lysosome) [PMID 33966596]
- HEXA (located in extracellular region) [PMID 33966596]